# flavin reductase (NADH)
KEGG ortholog K00484
Symbol: hpaC
EC: 1.5.1.36

Reactions catalysed:
4-Hydroxyphenylacetate + Oxygen + NADH + H+ <=> 3,4-Dihydroxyphenylacetate + NAD+ + H2O (R02698)
3-Hydroxyphenylacetate + Oxygen + NADH + H+ <=> 3,4-Dihydroxyphenylacetate + NAD+ + H2O (R03299)
Reduced FMN + NAD+ <=> FMN + NADH + H+ (R05705)
FADH2 + NAD+ <=> FAD + NADH + H+ (R09748)
Reduced riboflavin + NAD+ <=> Riboflavin + NADH + H+ (R09750)

Pathways:
Tyrosine metabolism (map00350)
Riboflavin metabolism (map00740)
Metabolic pathways (map01100)
Microbial metabolism in diverse environments (map01120)
Degradation of aromatic compounds (map01220)

Functional classification:
Enzymes > 1. Oxidoreductases > 1.5  Acting on the CH-NH group of donors > 1.5.1  With NAD+ or NADP+ as acceptor > 1.5.1.36  flavin reductase (NADH)

Genes in model organisms:
Pseudomonas aeruginosa PAO1: hpaC

Cross-references:
COG: COG1853
GO: 0036382

References:
Galan B et al. Functional analysis of the small component of the 4-hydroxyphenylacetate 3-monooxygenase of Escherichia coli W: a prototype of a new Flavin:NAD(P)H reductase subfamily. J Bacteriol 182:627-36 (2000) doi:10.1128/JB.182.3.627-636.2000
